Reaction catalysed:
- trichloroethene + chloride + A + H(+) = tetrachloroethene + AH2
Rhea reactions: trichloroethene + chloride + A + H(+) = tetrachloroethene + AH2 (RHEA:20353)
Cofactors recorded on its proteins: [4Fe-4S] cluster (5), corrinoid (5)

Swiss-Prot proteins (5 in 4 organisms):
- Dehalobacter restrictus (strain DSM 9455 / PER-K23): pceA (Q8GJ27)
- Desulfitobacterium hafniense (Desulfitobacterium frappieri): pceA (Q8GJ31), pceA (Q848J2)
- Desulfitobacterium hafniense (strain Y51): pceA (Q8L172)
- Sulfurospirillum multivorans (Dehalospirillum multivorans): pceA (O68252)

This is EC 1.21.99.5, tetrachloroethene reductive dehalogenase.
Other names: tetrachloroethene reductase
Class: Oxidoreductases (EC 1.-.-.-) > Catalyzing the reaction X-H + Y-H = 'X-Y' (EC 1.21.-.-) > With other acceptors (EC 1.21.99.-)
Comments:
- This enzyme allows the common pollutant tetrachloroethene to support bacterial growth and is responsible for disposal of a number of chlorinated hydrocarbons by this organism.
- The reaction occurs in the reverse direction.
- The enzyme also reduces trichloroethene to dichloroethene.
- Although the physiological reductant is unknown, the supply of reductant in some organisms is via reduced menaquinone, itself formed from molecular hydrogen, via EC 1.12.5.1.
- Methylviologen can act as electron donor.
- Formerly EC 1.97.1.8.
